ACAD10
Organism: Homo sapiens
Identifier: Q6JQN1
Protein name: Acyl-CoA dehydrogenase family member 10

Regulation collected from pathway and interaction resources:
- AR (Androgen receptor) regulates transcription of ACAD10 [DoRothEA-reviews, DoRothEA confidence A; PMID 17721441]

Intercellular roles and location: intracellular